Automatic matches of the figure's words to Homo sapiens gene names (unchecked): GRB2, NF1, RIN1, RALGDS, MTOR

Caption: RAS proteins function as fundamental signaling switches controlling a multitude of cellular processes including normal cell growth and differentiation. RAS proteins exist in two cellular states: an inactive GDP-bound form and an active GTP-bound form. Although RAS has a low intrinsic GTPase-activity, RAS-GTPase activating proteins (GAPs) stimulate this activity and consequently help to hydrolyze bound GTP back to GDP. Conversely, guanine nucleotide exchange factors (GEFs), e.g. SOS, convert RAS to its active GTP-bound form. NF1 encodes neurofibromin, a RAS-GAP, which is able to negatively regulate HRAS, KRAS, NRAS, MRAS, RRAS, and RRAS2 (TC21). Neurofibromin deficiency therefore results in elevated RAS signaling. RAS signaling transduces extracellular signals from ligand-activated receptors, both receptor tyrosine kinases (RTKs) and G protein-coupled receptors (GPCRs) at the cell surface through multiple pathways. RAS-GTP proteins activate a multitude of effector proteins, including RAF proteins (ARAF, BRAF, and CRAF) and the MEK–ERK signaling cascade, RalGDS, and the PI3 kinase family. The molecular and cellular events controlled by normal and aberrantly regulated RAS signaling are cell-type specific, depending on the expression of different RAS isoforms and their relative engagement of particular RAS effector proteins. Small molecule inhibitors to upstream regulators of RAS and its downstream effectors in NF1 clinical trials are shown in red. Abbreviations: Growth factor receptor-bound protein 2 (GRB2), src homology 2 domain (SHC), adenyl cyclase (AC), cyclic adenosine monophosphate (cAMP), α, β and γ represent the subunits of a heterotrimeric G protein complex.
Paper: Emerging therapeutic targets for neurofibromatosis type 1 (NF1). James A. Walker, et al. Expert Opin Ther Targets. ;22(5):419-437. PMC7017752, F2
Pathway figure: Emerging therapeutic targets for neurofibromatosis type 1 (NF1)
